Text mining of the figure suggests these Homo sapiens genes: TNF, XBP1, CCNB1, CDK1, CDK5

Caption: Based on the findings of our previous studies, we hypothesize that TNFα selectively activates the pIRE1αS724/XBP1s ER stress signaling pathway, which transcriptionally activates expression of Cyclin B1 along with CDK1 and CDK5. Cyclin B1 forms complexes with CDK1 and CDK5 to promote proliferation of hASM cells. [Images created with a licensed version of BioRender.com.]
Paper: Tumor Necrosis Factor α-Induced Endoplasmic Reticulum Stress Promotes Airway Smooth Muscle Cell Proliferation. Debanjali Dasgupta, et al. Am J Physiol Lung Cell Mol Physiol. 2026 Mar 01;330(3). PMC12911424, F1
Pathway figure: Conceptual framework of the study
